chiA
Escherichia coli K-12 MG1655, RegulonDB 14.5

Location: 3467160-3469853, reverse strand
Promoter sequences: the transcription start is the capital letter

Genes in order:
1. chiA (b3338): endochitinase

Transcription units:
- chiA, from promoter chiAp (sigma70), start -43 from chiA, sequence ttttaatgccgtaatttaattcatattgaagggttctcgtaaaacgtaaataattcctgcGtaggacttttgttttgcagt; repressed by H-NS. Weak evidence, PMID 10760150.
